glycogen synthase (Glycogen synthase, glgA, UniProt A6V616)

Organism: Pseudomonas paraeruginosa PA7
EC: 2.4.1.21

Reactions catalysed
ADP-glucose + Amylose <=> Amylose + Adenosine diphosphate

Function
Synthesizes alpha-1,4-glucan chains using ADP-glucose.